Hypospadias, increased
Key event 2082, AOP-Wiki

Level of organisation: Organ
Organ: penis
Component: process embryonic organ development (GO:0048568), object penis (UBERON:0000989), action abnormal
Upstream events: Decrease, androgen receptor activation; Impaired, urethral tube closure; Decrease, intratesticular testosterone levels; Decrease, circulating testosterone levels
Taxa (evidence): human (high), mouse (high), rat (high), mammals
Life stages: Perinatal (high)
Sex: Male (high)

Part of:
- Androgen receptor (AR) antagonism leading to hypospadias in male (mammalian) offspring (AOP 477, as adverse outcome)
- Decreased, Chicken Ovalbumin Upstream Promoter Transcription Factor II (COUP-TFII) leads to Hypospadias, increased (AOP 527, as adverse outcome)
- Decreased testosterone synthesis leading to hypospadias in male (mammalian) offspring (AOP 570, as adverse outcome)
- 5α-reductase inhibition leading to hypospadias in male (mammalian) offspring (AOP 571, as adverse outcome)

How it works:
Hypospadias is a malformation of the penis where the urethral opening is displaced from the tip of the glans, usually on the ventral side on the penis. Most cases of hypospadias are milder where the urethral opening still appears on the glans proper or on the most distal part of the shaft. In more severe cases, the opening may be more proximally placed on the shaft or even as low as the scrotum or the perineum.
In addition to the misplacement of the urethral opening, hypospadias is associated with an absence of ventral prepuce, an excess of dorsal preputial tissue, and in some cases a downward curvature of the penis (chordee). Patients with hypospadias may need surgical repairment depending on severity, with more proximal hypospadias patients in most need of surgeries to achieve optimal functional and cosmetic results (Baskin, 2000; Baskin & Ebbers, 2006; Mattiske & Pask, 2021). The prevalence of hypospadias varies greatly between countries, from 1:100 to 1:500 of newborn boys (Skakkebaek et al., 2016). Several studies report increases in hypospadias prevalence, though these trends are country- and region-specific with high variability between studies (Paulozzi, 1999; Springer et al., 2016; Yu et al., 2019).
The external genitalia arise from the biphasic genital tubercle during fetal development. Androgens (testosterone and dihydrotestosterone) drive formation of the male external genitalia. In humans, the urethra develops by fusion of two endoderm-derived urethral folds. Disruption of genital tubercle differentiation results in an incomplete urethra, i.e. hypospadias. (Baskin, 2000; Baskin & Ebbers, 2006).

How it is measured or detected:
In humans, hypospadias is diagnosed clinically by physical examination of the infant and is at first recognized by the absence of ventral prepuce and concurrent excess dorsal prepuce (Baskin, 2000). Hypospadias may be classified according to the location of the urethral meatus: Glandular, subcoronal, midshaft, penoscrotal, scrotal, and perineal (Baskin & Ebbers, 2006).
In mice and rats, macroscopic assessment of hypospadias may be performed postnatally, and several OECD test guidelines (TG) require macroscopic examination of genital abnormalities in in vivo toxicity studies (TG 414, 416, 421/422, 443). The guidelines do not define hypospadias or how to identify them. Fetal and neonatal identification of hypospadias may require microscopic examination for proper evaluation of the pathology. This can be done by scanning electron microscopy (Uda et al., 2004), or by histological assessment in which the presence of the urethral opening in proximal, transverse sections (for example co-occuring with the os penis or corpus cavernosum) indicates hypospadias (Mahawong et al., 2014; Sinclair et al., 2017; Vilela et al., 2007). In a semiquantitative, histological approach, the number of transverse sections of the penis with internalization of the urethra was related to the total length of the penis, achieving a percentage of urethral internalization. In this study, ≤89% of urethral internalization was defined as indicative of mild hypospadias (Stewart et al., 2018).

Taxonomic applicability:
Taxonomic applicability: Several studies have shown an association in humans between in utero exposure to endocrine disrupting chemicals and hypospadias (Baskin et al., 2001; Kalfa et al., 2015; Mattiske & Pask, 2021). In mice and rats, in utero exposure to several endocrine disrupting chemicals, in particular estrogens and anti-androgens, have been shown to cause hypospadias in male offspring at different frequencies (Mattiske & Pask, 2021). Androgen-driven development of the male external genitalia is evolutionary conserved in most mammals and, to some extent, also in other vertebrate classes (Gredler et al., 2014). Hypospadias can in principle occur in all animals that form a genital tubercle and have been observed in many domestic animal species and wildlife species.
Life stage applicability: Penis development is finished prenatally in humans, and hypospadias is diagnosed at birth (Baskin & Ebbers, 2006). In rodents, penis development is not fully completed until weeks after birth, but hypospadias may be identified in early postnatal life as well, and in some cases in late gestation (Sinclair et al., 2017).
Sex applicability: Hypospadias is primarily used in reference to malformation of the male external genitalia.

References:
Baskin, L., Himes, K., & Colborn, T. (2001). Hypospadias and Endocrine Disruption: Is There a Connection? Environmental Health Perspectives, 109(11), 1175–1183. http://ehpnet1.niehs.nih.gov/docs/2001/109p1175-1183baskin/abstract.html
Baskin, L. S. (2000). Hypospadias and urethral development. The Journal of Urology, 163(3), 951–956.
Baskin, L. S., & Ebbers, M. B. (2006). Hypospadias: Anatomy, etiology, and technique. Journal of Pediatric Surgery, 41(3), 463–472. https://doi.org/10.1016/j.jpedsurg.2005.11.059
Gredler, M. L., Larkins, C. E., Leal, F., Lewis, A. K., Herrera, A. M., Perriton, C. L., Sanger, T. J., & Cohn, M. J. (2014). Evolution of External Genitalia: Insights from Reptilian Development. Sexual Development, 8(5), 311–326. https://doi.org/10.1159/000365771
Kalfa, N., Paris, F., Philibert, P., Orsini, M., Broussous, S., Fauconnet-Servant, N., Audran, F., Gaspari, L., Lehors, H., Haddad, M., Guys, J. M., Reynaud, R., Alessandrini, P., Merrot, T., Wagner, K., Kurzenne, J. Y., Bastiani, F., Bréaud, J., Valla, J. S., … Sultan, C. (2015). Is Hypospadias Associated with Prenatal Exposure to Endocrine Disruptors? A French Collaborative Controlled Study of a Cohort of 300 Consecutive Children Without Genetic Defect. European Urology, 68(6), 1023–1030. https://doi.org/10.1016/j.eururo.2015.05.008
Mahawong, P., Sinclair, A., Li, Y., Schlomer, B., Rodriguez, E., Ferretti, M. M., Liu, B., Baskin, L. S., & Cunha, G. R. (2014). Prenatal diethylstilbestrol induces malformation of the external genitalia of male and female mice and persistent second-generation developmental abnormalities of the external genitalia in two mouse strains. Differentiation, 88(2–3), 51–69. https://doi.org/10.1016/j.diff.2014.09.005
Mattiske, D. M., & Pask, A. J. (2021). Endocrine disrupting chemicals in the pathogenesis of hypospadias; developmental and toxicological perspectives. Current Research in Toxicology, 2, 179–191. https://doi.org/10.1016/j.crtox.2021.03.004
OECD. (2001). Test No. 416: Two-Generation Reproduction Toxicity. In OECD Guidelines for the Testing of Chemicals, Section 4. OECD Publishing. https://doi.org/10.1787/9789264070868-en
OECD. (2018). Test No. 414: Prenatal Developmental Toxicity Study. In OECD Guidelines for the Testing of Chemicals, Section 4. OECD Publishing. https://doi.org/10.1787/9789264070820-en
OECD. (2025a). Test No. 421: Reproduction/Developmental Toxicity Screening Test. In OECD Guidelines for the Testing of Chemicals, Section 4. OECD Publishing. https://doi.org/doi.org/10.1787/9789264264380-en
OECD. (2025b). Test No. 422: Combined Repeated Dose Toxicity Study with the Reproduction/Developmental Toxicity Screening Test. In OECD Guidelines for the Testing of Chemicals, Section 4. OECD Publising. https://doi.org/doi.org/10.1787/9789264264403-en
OECD. (2025c). Test No. 443: Extended One-Generation Reproductive Toxicity Study. In OECD Guidelines for the Testing of Chemicals, Section 4. OECD Publishing. https://doi.org/doi.org/10.1787/9789264185371-en
Paulozzi, L. J. (1999). International Trends in Rates of Hypospadias and Cryptorchidism. Environmental Health Perspectives, 107(4), 297–302. https://doi.org/10.1289/ehp.99107297
Sinclair, A. W., Cao, M., Pask, A., Baskin, L., & Cunha, G. R. (2017). Flutamide-induced hypospadias in rats: A critical assessment. Differentiation, 94, 37–57. https://doi.org/10.1016/j.diff.2016.12.001
Skakkebaek, N. E., Rajpert-De Meyts, E., Buck Louis, G. M., Toppari, J., Andersson, A.-M., Eisenberg, M. L., Jensen, T. K., Jørgensen, N., Swan, S. H., Sapra, K. J., Ziebe, S., Priskorn, L., & Juul, A. (2016). Male Reproductive Disorders and Fertility Trends: Influences of Environment and Genetic Susceptibility. Physiological Reviews, 96(1), 55–97. https://doi.org/10.1152/physrev.00017.2015.-It
Springer, A., van den Heijkant, M., & Baumann, S. (2016). Worldwide prevalence of hypospadias. Journal of Pediatric Urology, 12(3), 152.e1-152.e7. https://doi.org/10.1016/j.jpurol.2015.12.002
Stewart, M. K., Mattiske, D. M., & Pask, A. J. (2018). In utero exposure to both high- and low-dose diethylstilbestrol disrupts mouse genital tubercle development. Biology of Reproduction, 99(6), 1184–1193. https://doi.org/10.1093/biolre/ioy142
Uda, A., Kojima, Y., Hayashi, Y., Mizuno, K., Asai, N., & Kohri, K. (2004). Morphological features of external genitalia in hypospadiac rat model: 3-dimensional analysis. The Journal of Urology, 171(3), 1362–1366. https://doi.org/10.1097/01.JU.0000100140.42618.54
Vilela, M. L. B., Willingham, E., Buckley, J., Liu, B. C., Agras, K., Shiroyanagi, Y., & Baskin, L. S. (2007). Endocrine Disruptors and Hypospadias: Role of Genistein and the Fungicide Vinclozolin. Urology, 70(3), 618–621. https://doi.org/10.1016/j.urology.2007.05.004
Yu, X., Nassar, N., Mastroiacovo, P., Canfield, M., Groisman, B., Bermejo-Sánchez, E., Ritvanen, A., Kiuru-Kuhlefelt, S., Benavides, A., Sipek, A., Pierini, A., Bianchi, F., Källén, K., Gatt, M., Morgan, M., Tucker, D., Canessa, M. A., Gajardo, R., Mutchinick, O. M., … Agopian, A. J. (2019). Hypospadias Prevalence and Trends in International Birth Defect Surveillance Systems, 1980–2010. European Urology, 76(4), 482–490. https://doi.org/10.1016/j.eururo.2019.06.027